ATP5IF1 (Homo sapiens): relations recorded in Comparative Toxicogenomics Database
Gene-to-gene relations here were derived automatically, often by joining two papers through a shared chemical. They need not mean that one gene acts on the other.

ATP5IF1 has its expression controlled by IFNB1 [PMID 16826196]; NOG [PMID 27188386].
ATP5IF1 has its state changed by AQP7 [PMID 11972053, 32406909]; AQP9 [PMID 11972053, 19341753, 32406909]; AS3MT [PMID 28537708, 32406909]; CTSL [PMID 23968587, 32406909]; GSTO1 [PMID 16930657, 32406909]; PNP [PMID 12928150, 19248796, 32406909]; SLCO1B1 [PMID 16479312, 32406909].
ATP5IF1 is affected by 17beta-estradiol [PMID 23019147]; 4,4'-sulfonyldiphenol [PMID 31601247]; 5-aza-2'-deoxycytidine [PMID 23300844]; Arsenic Trioxide [PMID 20458559]; Bisphenol B [PMID 34186270]; Lactic Acid [PMID 30851411]; all-trans-retinoic acid [PMID 16826196]; arsenite(3-) [PMID 32406909]; bisphenol A [PMID 29275510, 30903817, 31601247, 33221593]; cisplatin [PMID 23300844]; copper(II) sulfate [PMID 19549813]; cyclosporin A [PMID 20106945, 25562108]; diazinon [PMID 22964155]; diuron [PMID 35967413]; dorsomorphin [PMID 27188386]; doxorubicin [PMID 29803840]; fulvestrant [PMID 31601247]; ivermectin [PMID 32959892]; lipopolysaccharide [PMID 31059760]; menadione [PMID 20044591]; paracetamol [PMID 25704631, 31059760, 33387578]; perfluorononanoic acid [PMID 32588087]; phenylmercury acetate [PMID 26272509, 27188386]; thimerosal [PMID 27188386]; troglitazone [PMID 19140230].
ATP5IF1 is affected by valproic acid [PMID 23179753, 25979313, 27188386, 29154799].
ATP5IF1 is in a complex with G3BP1.